Organism: Caldicellulosiruptor saccharolyticus (strain ATCC 43494 / DSM 8903 / Tp8T 6331)

Sub-pathway: N-acetyl-alpha-D-glucosamine 1-phosphate from alpha-D-glucosamine 6-phosphate (route II)
Step 2 of 2: Bifunctional protein GlmU, gene glmU (Csac_1203), UniProt A4XIS1, EC 2.7.7.23, 2.3.1.157
  alpha-D-glucosamine 1-phosphate + acetyl-CoA = N-acetyl-alpha-D-glucosamine 1-phosphate + CoA + H(+) [RHEA:13725]
  N-acetyl-alpha-D-glucosamine 1-phosphate + UTP + H(+) = UDP-N-acetyl-alpha-D-glucosamine + diphosphate [RHEA:13509]
  Cofactors: Mg(2+)
  Location: Cytoplasm
  Evidence for the pathway: by sequence model

Sub-pathway: UDP-N-acetyl-alpha-D-glucosamine from N-acetyl-alpha-D-glucosamine 1-phosphate
Step 1 of 1: Bifunctional protein GlmU, gene glmU (Csac_1203), UniProt A4XIS1, EC 2.7.7.23, 2.3.1.157
  alpha-D-glucosamine 1-phosphate + acetyl-CoA = N-acetyl-alpha-D-glucosamine 1-phosphate + CoA + H(+) [RHEA:13725]
  N-acetyl-alpha-D-glucosamine 1-phosphate + UTP + H(+) = UDP-N-acetyl-alpha-D-glucosamine + diphosphate [RHEA:13509]
  Cofactors: Mg(2+)
  Location: Cytoplasm
  Function: Catalyzes the last two sequential reactions in the de novo biosynthetic pathway for UDP-N-acetylglucosamine (UDP-GlcNAc). The C-terminal domain catalyzes the transfer of acetyl group from acetyl coenzyme A to glucosamine-1-phosphate (GlcN-1-P) to produce N-acetylglucosamine-1-phosphate (GlcNAc-1-P), which is converted into UDP-GlcNAc by the transfer of uridine 5-monophosphate (from uridine 5-triphosphate), a reaction catalyzed by the N-terminal domain.
  Evidence for the pathway: by sequence model

Pathway: UDP-N-acetyl-alpha-D-glucosamine biosynthesis (nucleotide-sugar biosynthesis) in Caldicellulosiruptor saccharolyticus (strain ATCC 43494 / DSM 8903 / Tp8T 6331).
